Pathway figure: Schematics illustrating the role of DCs in triggering HIV-1 reactivation
Paper: Dendritic cells maturated by co-culturing with HIV-1 latently infected Jurkat T cells or stimulating with AIDS-associated pathogens secrete TNF-α to reactivate HIV-1 from latency. Xiao-Xin Ren, et al. Virulence. 2017;8(8):1732-1743. PMC5810491, Figure 5
Possible Homo sapiens genes, matched automatically to the figure's text: CD40, CD40LG, TNF

Caption: Schematics illustrating the role of DCs in triggering HIV-1 reactivation. AIDS-associated pathogens (such as M. bovis BCG) or bacterial compound LPS mature DCs to secrete TNF-α into the supernatant to reactivate HIV-1 from latency. Alternatively, co-culture with HIV-1 latently infected T cells mature DCs through CD40-CD40L signaling pathway, and these matured DCs secrete TNF-α to activate T cells, allowing HIV-1 reactivation.
